mmu-miR-187-3p
Mus musculus, miRTarBase

Content: experimentally tested microRNA to target interactions; genes are those of the organism named

Weak evidence from HITS-CLIP, PMID 21258322 (2):
- Mplkip (M-phase specific PLK1 intereacting protein)
- Tnfrsf10b (tumor necrosis factor receptor superfamily, member 10b)

Weak evidence from HITS-CLIP, PMID 23142080 (1):
Rnf225

Weak evidence from HITS-CLIP, PMID 25083871 (2):
Rnaseh2a, Adcy1
